2-aminoethoxydiphenyl borate
Homo sapiens, Comparative Toxicogenomics Database, MeSH C109986

2-aminoethoxydiphenyl borate results in decreased cleavage of protein:
- CTSL (PMID 25639782)

2-aminoethoxydiphenyl borate results in decreased expression of protein modified form:
- MAP1LC3B (PMID 25639782)

2-aminoethoxydiphenyl borate results in decreased activity of protein:
- TRPM2 (PMID 30229906)

Interactions in context:
- 2-aminoethoxydiphenyl borate inhibits the reaction [usnic acid results in increased expression of ATF4 protein] (PMID 25870318)
- 2-aminoethoxydiphenyl borate inhibits the reaction [Lipopolysaccharides results in increased expression of CALCA mRNA] (PMID 20682585)
- [Verapamil co-treated with Ruthenium Red co-treated with 2-aminoethoxydiphenyl borate] inhibits the reaction [Trichlorfon results in increased cleavage of and results in increased activity of CASP12 protein] (PMID 19631781)
- 2-aminoethoxydiphenyl borate inhibits the reaction [Indomethacin results in increased activity of CASP3 protein] (PMID 23022152)
- 2-aminoethoxydiphenyl borate inhibits the reaction [[TNF protein co-treated with IFNG protein] promotes the reaction [Diclofenac results in increased activity of CASP3 protein]] (PMID 26609140)
- 2-aminoethoxydiphenyl borate inhibits the reaction [TNF protein promotes the reaction [Diclofenac results in increased activity of CASP3 protein]] (PMID 26609140)
- [Verapamil co-treated with Ruthenium Red co-treated with 2-aminoethoxydiphenyl borate] inhibits the reaction [Trichlorfon results in increased cleavage of and results in increased activity of CASP3 protein] (PMID 19631781)
- 2-aminoethoxydiphenyl borate inhibits the reaction [Indomethacin results in increased activity of CASP9 protein] (PMID 23022152)
- 2-aminoethoxydiphenyl borate inhibits the reaction [Calcium binds to and results in increased activity of CASR protein] (PMID 17041782)
- 2-aminoethoxydiphenyl borate inhibits the reaction [CASR protein results in increased uptake of Calcium] (PMID 21562303)
- 2-aminoethoxydiphenyl borate inhibits the reaction [Spermine binds to and results in increased activity of CASR protein] (PMID 17041782)
- 2-aminoethoxydiphenyl borate inhibits the reaction [Benzo(a)pyrene results in increased expression of CCL1 mRNA] (PMID 16679317)
- 2-aminoethoxydiphenyl borate inhibits the reaction [Benzo(a)pyrene results in increased secretion of CCL1 protein] (PMID 16679317)
- 2-aminoethoxydiphenyl borate inhibits the reaction [Cadmium Chloride results in increased cleavage of CTSL protein] (PMID 25639782)
- 2-aminoethoxydiphenyl borate inhibits the reaction [CXCL8 protein results in increased activity of CXCR2 protein] (PMID 12975484)
- [Nifedipine co-treated with 2-aminoethoxydiphenyl borate] inhibits the reaction [Tetrachlorodibenzodioxin results in increased expression of CXCL8 mRNA] (PMID 18938131)
- 2-aminoethoxydiphenyl borate inhibits the reaction [Benzo(a)pyrene results in increased expression of CYP1A1 mRNA] (PMID 16679317)
- 2-aminoethoxydiphenyl borate inhibits the reaction [Benzo(a)pyrene results in increased secretion of CYP1A1 protein] (PMID 16679317)
- 2-aminoethoxydiphenyl borate inhibits the reaction [[oltipraz results in increased abundance of Calcium] which results in increased expression of CYP1A1 mRNA] (PMID 11959854)
- 2-aminoethoxydiphenyl borate inhibits the reaction [STO 609 results in increased activity of CYP1A1 protein] (PMID 18755850)
- 2-aminoethoxydiphenyl borate inhibits the reaction [Tetrachlorodibenzodioxin results in increased activity of CYP1A1 protein] (PMID 18089838)
- 2-aminoethoxydiphenyl borate inhibits the reaction [Tetrachlorodibenzodioxin results in increased expression of CYP1A1 mRNA] (PMID 18089838)
- 2-aminoethoxydiphenyl borate inhibits the reaction [Benzo(a)pyrene results in increased expression of CYP1B1 mRNA] (PMID 22167199)
- 2-aminoethoxydiphenyl borate inhibits the reaction [usnic acid results in increased expression of DDIT3 protein] (PMID 25870318)
- 2-aminoethoxydiphenyl borate inhibits the reaction [Diclofenac results in increased phosphorylation of EIF2AK3 protein] (PMID 26609140)
- 2-aminoethoxydiphenyl borate inhibits the reaction [arsenite results in increased expression of ERO1A protein] (PMID 37659621)
- 2-aminoethoxydiphenyl borate inhibits the reaction [[Diclofenac co-treated with IFNG protein] results in increased phosphorylation of STAT1 protein] (PMID 26609140)
- 2-aminoethoxydiphenyl borate inhibits the reaction [Lipopolysaccharides results in increased expression of IL6 mRNA] (PMID 20682585)
- 2-aminoethoxydiphenyl borate inhibits the reaction [Cadmium Chloride results in increased expression of MAP1LC3B protein modified form] (PMID 25639782)
- 2-aminoethoxydiphenyl borate inhibits the reaction [Diclofenac results in increased phosphorylation of MAPK1 protein] (PMID 26609140)
- 2-aminoethoxydiphenyl borate inhibits the reaction [Diclofenac results in increased phosphorylation of MAPK3 protein] (PMID 26609140)
- 2-aminoethoxydiphenyl borate inhibits the reaction [[Cadmium Chloride results in increased abundance of Cadmium] which results in increased expression of MTTP protein] (PMID 34516972)
- 2-aminoethoxydiphenyl borate inhibits the reaction [arsenite results in increased phosphorylation of NOS3 protein] (PMID 22244921)
- 2-aminoethoxydiphenyl borate inhibits the reaction [ginsenoside Re results in increased phosphorylation of NOS3 protein] (PMID 17490654)
- 2-aminoethoxydiphenyl borate inhibits the reaction [usnic acid results in increased expression of ORAI1 protein] (PMID 25870318)
- 2-aminoethoxydiphenyl borate inhibits the reaction [lead nitrate results in increased expression of PLA2G4A mRNA] (PMID 20850495)
- [Nifedipine co-treated with 2-aminoethoxydiphenyl borate] inhibits the reaction [Tetrachlorodibenzodioxin results in increased expression of PLA2G4A mRNA] (PMID 18938131)
- 2-aminoethoxydiphenyl borate inhibits the reaction [butylbenzyl phthalate results in increased expression of PTGS2 protein] (PMID 25081364)
- 2-aminoethoxydiphenyl borate inhibits the reaction [Tetrachlorodibenzodioxin results in increased expression of PTGS2 mRNA] (PMID 18388244)
- [Nifedipine co-treated with 2-aminoethoxydiphenyl borate] inhibits the reaction [Tetrachlorodibenzodioxin results in increased expression of PTGS2 mRNA] (PMID 18938131)
- 2-aminoethoxydiphenyl borate inhibits the reaction [Tetrachlorodibenzodioxin results in increased expression of SERPINB2 mRNA] (PMID 18388244)
- 2-aminoethoxydiphenyl borate inhibits the reaction [Mercuric Chloride results in increased activity of TRPC5 protein] (PMID 21984481)
- 2-aminoethoxydiphenyl borate inhibits the reaction [Methylmercury Compounds results in increased activity of TRPC5 protein] (PMID 21984481)
- 2-aminoethoxydiphenyl borate promotes the reaction [Resveratrol inhibits the reaction [Gadolinium promotes the reaction [TRPC5 protein results in increased transport of Calcium]]] (PMID 21127073)
- 2-aminoethoxydiphenyl borate inhibits the reaction [Adenosine Diphosphate Ribose results in increased activity of TRPM2 protein] (PMID 18204483)
- 2-aminoethoxydiphenyl borate binds to and results in increased activity of TRPV3 protein (PMID 21593771)
- 2-aminoethoxydiphenyl borate inhibits the reaction [TRPV6 protein results in increased import of Cadmium] (PMID 23968883)
- 2-aminoethoxydiphenyl borate inhibits the reaction [Tetrachlorodibenzodioxin results in increased expression of VEGFA mRNA] (PMID 18388244)
- [Nifedipine co-treated with 2-aminoethoxydiphenyl borate] inhibits the reaction [Tetrachlorodibenzodioxin results in increased expression of VEGFA mRNA] (PMID 18938131)

Effects on cell and tissue processes:
- 2-aminoethoxydiphenyl borate inhibits the reaction [Indomethacin results in increased activation of cysteine-type endopeptidase activity], in Caco-2 Cells (PMID 23022152)
- 2-aminoethoxydiphenyl borate inhibits the reaction [Testosterone results in increased apoptotic DNA fragmentation], in Neurons, Cell Line, Tumor (PMID 16803879)
- 2-aminoethoxydiphenyl borate inhibits the reaction [Indomethacin results in increased apoptotic process], in Caco-2 Cells (PMID 23022152)
- 2-aminoethoxydiphenyl borate inhibits the reaction [LGALS9 protein results in increased apoptotic process], in T-Lymphocytes, Cell Line, Tumor (PMID 12646627)
- 2-aminoethoxydiphenyl borate inhibits the reaction [Testosterone results in increased apoptotic process], in Neurons, Cell Line, Tumor (PMID 16803879)
- 2-aminoethoxydiphenyl borate inhibits the reaction [Cadmium Chloride results in increased autophagosome-lysosome fusion], in Embryo, Mammalian, Liver, Cell Line (PMID 25639782)
- 2-aminoethoxydiphenyl borate inhibits the reaction [Cadmium Chloride results in increased autophagy], in Embryo, Mammalian, Liver, Cell Line (PMID 25639782)
- 2-aminoethoxydiphenyl borate inhibits the reaction [Gallic Acid affects calcium ion homeostasis], in Brain, Cell Line, Tumor (PMID 27060209)
- 2-aminoethoxydiphenyl borate inhibits the reaction [pyrene results in increased calcium ion import], in Microvessels, Endothelial Cells, Cell Line, Intracellular Space (PMID 30248327)
- 2-aminoethoxydiphenyl borate inhibits the reaction [Testosterone results in increased calcium-mediated signaling], in Neurons, Cell Line, Tumor (PMID 16803879)
- 2-aminoethoxydiphenyl borate inhibits the reaction [[butylbenzyl phthalate affects cellular calcium ion homeostasis] which results in increased calcium-release channel activity], in Liver, Cell Line, Tumor, Intracellular Space (PMID 25081364)
- 2-aminoethoxydiphenyl borate inhibits the reaction [Hydrogen Peroxide results in increased cell death], in Neurons, Cell Line, Tumor (PMID 30625984)
- 2-aminoethoxydiphenyl borate inhibits the reaction [TRPM2 protein promotes the reaction [Hydrogen Peroxide results in increased cell death]], in Neurons, Cell Line, Tumor (PMID 30625984)
- 2-aminoethoxydiphenyl borate inhibits the reaction [Indomethacin results in decreased cell population proliferation], in Caco-2 Cells (PMID 23022152)
- 2-aminoethoxydiphenyl borate affects the reaction [Adenosine Triphosphate affects cellular calcium ion homeostasis], in HeLa Cells (PMID 34453993)
- 2-aminoethoxydiphenyl borate affects the reaction [[sodium arsenite results in increased abundance of arsenite] which affects cellular calcium ion homeostasis], in HeLa Cells (PMID 34453993)
- 2-aminoethoxydiphenyl borate affects the reaction [[sodium arsenite results in increased abundance of arsenite] which affects cellular calcium ion homeostasis], in U937 Cells (PMID 34453993)
- 2-aminoethoxydiphenyl borate inhibits the reaction [[3,4-dimethylphenol affects cellular calcium ion homeostasis] which results in increased abundance of Calcium], in Kidney Tubules, Proximal, Cell Line, Transformed (PMID 33906515)
- 2-aminoethoxydiphenyl borate inhibits the reaction [Adenosine Triphosphate affects cellular calcium ion homeostasis], in U937 Cells (PMID 34453993)
- 2-aminoethoxydiphenyl borate inhibits the reaction [Arsenic Trioxide affects cellular calcium ion homeostasis], in Neurons, Cell Line, Tumor (PMID 17376498)
- 2-aminoethoxydiphenyl borate inhibits the reaction [Arsenic Trioxide affects cellular calcium ion homeostasis], in HEK293 Cells (PMID 17376498)
- 2-aminoethoxydiphenyl borate inhibits the reaction [Cadmium Chloride affects cellular calcium ion homeostasis], in Embryo, Mammalian, Liver, Cell Line (PMID 25639782)
- 2-aminoethoxydiphenyl borate inhibits the reaction [Hydrogen Peroxide results in decreased cellular zinc ion homeostasis], in Neural Stem Cells, Cell Line, Tumor, Cytosol (PMID 30229906)
- 2-aminoethoxydiphenyl borate inhibits the reaction [[Hydrogen Peroxide results in decreased cellular zinc ion homeostasis] which results in increased abundance of Zinc], in Neural Stem Cells, Cell Line, Tumor, Cytosol (PMID 30229906)
- 2-aminoethoxydiphenyl borate inhibits the reaction [[[GJB1 protein co-treated with GJB2 protein] results in increased gap junction-mediated intercellular transport] which results in increased susceptibility to Cisplatin], in HeLa Cells (PMID 23900706)
- 2-aminoethoxydiphenyl borate inhibits the reaction [[Cadmium Chloride results in increased abundance of Cadmium] which results in increased lysosomal lumen pH elevation], in Hep G2 Cells, Lysosomes (PMID 34516972)
- 2-aminoethoxydiphenyl borate promotes the reaction [Cadmium Chloride results in increased lysosome organization], in Embryo, Mammalian, Liver, Cell Line (PMID 25639782)
- 2-aminoethoxydiphenyl borate affects the reaction [Adenosine Triphosphate affects mitochondrial calcium ion homeostasis], in HeLa Cells, Mitochondria (PMID 34453993)
- 2-aminoethoxydiphenyl borate affects the reaction [Adenosine Triphosphate affects mitochondrial calcium ion homeostasis], in U937 Cells, Mitochondria (PMID 34453993)
- 2-aminoethoxydiphenyl borate affects the reaction [[sodium arsenite results in increased abundance of arsenite] which affects mitochondrial calcium ion homeostasis], in U937 Cells, Mitochondria (PMID 34453993)
- 2-aminoethoxydiphenyl borate inhibits the reaction [Indomethacin results in increased mitochondrial calcium ion transmembrane transport], in Caco-2 Cells, Mitochondria (PMID 23022152)
- 2-aminoethoxydiphenyl borate inhibits the reaction [[aristolochic acid I co-treated with aristolochic acid II] results in increased negative regulation of cell population proliferation], in Endothelial Cells, Hybrid Cells (PMID 32119997)
- 2-aminoethoxydiphenyl borate results in increased negative regulation of inositol 1,4,5-trisphosphate-sensitive calcium-release channel activity, in Endothelial Cells, Hybrid Cells (PMID 32119997)
- 2-aminoethoxydiphenyl borate inhibits the reaction [Hydrogen Peroxide results in increased negative regulation of lysosome organization], in Neural Stem Cells, Cell Line, Tumor, Lysosomes (PMID 30229906)
- 2-aminoethoxydiphenyl borate inhibits the reaction [[Hydrogen Peroxide results in increased negative regulation of lysosome organization] which results in increased negative regulation of sequestering of zinc ion], in Neural Stem Cells, Cell Line, Tumor, Lysosomes (PMID 30229906)
- 2-aminoethoxydiphenyl borate inhibits the reaction [bafilomycin A1 results in increased negative regulation of mitochondrion organization], in Neural Stem Cells, Cell Line, Tumor, Mitochondria (PMID 30229906)
- 2-aminoethoxydiphenyl borate inhibits the reaction [Hydrogen Peroxide results in increased negative regulation of mitochondrion organization], in Neural Stem Cells, Cell Line, Tumor, Mitochondria (PMID 30229906)
- 2-aminoethoxydiphenyl borate inhibits the reaction [[Diclofenac co-treated with TNF protein co-treated with IFNG protein] results in increased positive regulation of apoptotic process], in Hep G2 Cells (PMID 26609140)
- 2-aminoethoxydiphenyl borate inhibits the reaction [[Diclofenac co-treated with TNF protein] results in increased positive regulation of apoptotic process], in Hep G2 Cells (PMID 26609140)
- 2-aminoethoxydiphenyl borate results in increased positive regulation of calcium ion import across plasma membrane, in Podocytes, Cell Line (PMID 28945920)
- isopentenyl pyrophosphate inhibits the reaction [2-aminoethoxydiphenyl borate results in increased positive regulation of calcium ion import across plasma membrane], in Podocytes, Cell Line (PMID 28945920)
- Ruthenium Red inhibits the reaction [2-aminoethoxydiphenyl borate results in increased positive regulation of calcium ion import across plasma membrane], in Podocytes, Cell Line (PMID 28945920)
- 2-aminoethoxydiphenyl borate inhibits the reaction [Ionomycin results in increased positive regulation of cation channel activity], in Lens, Crystalline, Epithelial Cells, Cells, Cultured (PMID 28603015)
- 2-aminoethoxydiphenyl borate inhibits the reaction [Hydrogen Peroxide results in increased positive regulation of cell death], in Neural Stem Cells, Cell Line, Tumor, Mitochondria (PMID 30229906)
- 2-aminoethoxydiphenyl borate inhibits the reaction [beta-ionone results in increased positive regulation of cytosolic calcium ion concentration], in Epidermis, Melanocytes, Cells, Cultured (PMID 27226631)
- 2-aminoethoxydiphenyl borate inhibits the reaction [KNG1 protein modified form results in increased positive regulation of cytosolic calcium ion concentration], in HEK293 Cells (PMID 23054060)
- 2-aminoethoxydiphenyl borate inhibits the reaction [3,3',4,5'-tetrahydroxystilbene results in increased positive regulation of cytosolic calcium ion concentration involved in phospholipase C-activating G protein-coupled signaling pathway], in Hepatocytes, Cell Line, Tumor (PMID 26341291)
- 2-aminoethoxydiphenyl borate inhibits the reaction [epigallocatechin gallate results in increased positive regulation of cytosolic calcium ion concentration involved in phospholipase C-activating G protein-coupled signaling pathway], in Hepatocytes, Cell Line, Tumor (PMID 26341291)
- 2-aminoethoxydiphenyl borate inhibits the reaction [Quercetin results in increased positive regulation of cytosolic calcium ion concentration involved in phospholipase C-activating G protein-coupled signaling pathway], in Hepatocytes, Cell Line, Tumor (PMID 26341291)
- 2-aminoethoxydiphenyl borate inhibits the reaction [Resveratrol results in increased positive regulation of cytosolic calcium ion concentration involved in phospholipase C-activating G protein-coupled signaling pathway], in Hepatocytes, Cell Line, Tumor (PMID 26341291)
- 2-aminoethoxydiphenyl borate inhibits the reaction [Diclofenac results in increased positive regulation of ERK1 and ERK2 cascade], in Hep G2 Cells (PMID 26609140)
- 2-aminoethoxydiphenyl borate inhibits the reaction [Diclofenac results in increased positive regulation of JNK cascade], in Hep G2 Cells (PMID 26609140)
- 2-aminoethoxydiphenyl borate inhibits the reaction [bafilomycin A1 results in increased positive regulation of reactive oxygen species biosynthetic process], in Neural Stem Cells, Cell Line, Tumor, Mitochondria (PMID 30229906)
- 2-aminoethoxydiphenyl borate inhibits the reaction [Hydrogen Peroxide results in increased positive regulation of reactive oxygen species biosynthetic process], in Neural Stem Cells, Cell Line, Tumor, Mitochondria (PMID 30229906)
- 2-aminoethoxydiphenyl borate inhibits the reaction [Indomethacin results in increased positive regulation of release of sequestered calcium ion into cytosol], in Caco-2 Cells (PMID 23022152)
- 2-aminoethoxydiphenyl borate inhibits the reaction [bafilomycin A1 results in increased positive regulation of sequestering of zinc ion], in Neural Stem Cells, Cell Line, Tumor, Mitochondria (PMID 30229906)
- 2-aminoethoxydiphenyl borate inhibits the reaction [Hydrogen Peroxide results in increased positive regulation of sequestering of zinc ion], in Neural Stem Cells, Cell Line, Tumor, Mitochondria (PMID 30229906)
- 2-aminoethoxydiphenyl borate inhibits the reaction [[[Adenosine Triphosphate co-treated with [sodium arsenite results in increased abundance of arsenite]] affects reactive oxygen species metabolic process] which results in increased abundance of Reactive Oxygen Species], in HeLa Cells, Mitochondria (PMID 34453993)
- 2-aminoethoxydiphenyl borate inhibits the reaction [[[Adenosine Triphosphate co-treated with [sodium arsenite results in increased abundance of arsenite]] affects reactive oxygen species metabolic process] which results in increased abundance of Reactive Oxygen Species], in U937 Cells, Mitochondria (PMID 34453993)
- 2-aminoethoxydiphenyl borate inhibits the reaction [[[sodium arsenite results in increased abundance of arsenite] which affects reactive oxygen species metabolic process] which results in increased abundance of Reactive Oxygen Species], in U937 Cells, Intracellular Space (PMID 34453993)
- 2-aminoethoxydiphenyl borate inhibits the reaction [[[sodium arsenite results in increased abundance of arsenite] which affects reactive oxygen species metabolic process] which results in increased abundance of Reactive Oxygen Species], in U937 Cells, Mitochondria (PMID 34453993)
- 2-aminoethoxydiphenyl borate inhibits the reaction [usnic acid affects regulation of cytosolic calcium ion concentration], in Hep G2 Cells (PMID 25870318)
- 2-aminoethoxydiphenyl borate inhibits the reaction [Indomethacin results in increased release of cytochrome c from mitochondria], in Caco-2 Cells (PMID 23022152)
- 2-aminoethoxydiphenyl borate inhibits the reaction [[[Cadmium Chloride results in increased abundance of Cadmium] which affects triglyceride metabolic process] which results in increased abundance of and results in increased secretion of Triglycerides], in Hep G2 Cells (PMID 34516972)
